EC 3.2.1.n1: blood group B branched chain alpha-1,3-galactosidase

Class: Hydrolases (EC 3.-.-.-) > Glycosylases (EC 3.2.-.-) > Glycosidases, i.e. enzymes hydrolyzing O- and S-glycosyl compounds (EC 3.2.1.-)
Reaction catalysed:
- Hydrolysis of terminal, non-reducing branched (1->3)-alpha-D-galactosidic residues, producing free D-galactose
Comments:
- The enzyme has exclusive specificity for the branched blood group B structures.
Pathways recorded on its proteins:
- Glycan degradation (1)

Swiss-Prot proteins (14 in 9 organisms):
- Akkermansia muciniphila (strain ATCC BAA-835 / DSM 22959 / JCM 33894 / BCRC 81048 / CCUG 64013 / CIP 107961 / Muc): glaA (B2UL12), glaB (B2UNU8)
- Bacteroides fragilis (strain ATCC 25285 / DSM 2151 / CCUG 4856 / JCM 11019 / LMG 10263 / NCTC 9343 / Onslow / VPI 2553 / EN-2): glaA (Q5L7M8), glaB (Q5LGZ8)
- Bacteroides fragilis (strain YCH46): glaA (Q64MU6), glaB (Q64XV2)
- Bacteroides thetaiotaomicron (strain ATCC 29148 / DSM 2079 / JCM 5827 / CCUG 10774 / NCTC 10582 / VPI-5482 / E50): glaA (Q8A2Z5), glaB (Q89ZX0)
- Parabacteroides distasonis (strain ATCC 8503 / DSM 20701 / CIP 104284 / JCM 5825 / NCTC 11152): glaB (A6LFT2)
- Peterkaempfera griseoplana (Streptacidiphilus griseoplanus): glaA (B1V8K7)
- Phocaeicola vulgatus (strain ATCC 8482 / DSM 1447 / JCM 5826 / CCUG 4940 / NBRC 14291 / NCTC 11154) (Bacteroides vulgatus): glaB1 (A6KWM0), glaB2 (A6L2M8)
- Shewanella woodyi (strain ATCC 51908 / MS32): glaA (B1KD83)
- Streptomyces avermitilis (strain ATCC 31267 / DSM 46492 / JCM 5070 / NBRC 14893 / NCIMB 12804 / NRRL 8165 / MA-4680): glaA (Q826C5)
